RHEA:18577: 3-hydroxy-5-methyl-1-naphthoate 3-O-methyltransferase

Enzyme classification: EC 2.1.1.302, 3-hydroxy-5-methyl-1-naphthoate 3-O-methyltransferase
Equation: 3-hydroxy-5-methyl-1-naphthoate + S-adenosyl-L-methionine = 3-methoxy-5-methyl-1-naphthoate + S-adenosyl-L-homocysteine + H(+)
Left side:
- 3-hydroxy-5-methyl-1-naphthoate: CHEBI:78252; formula C12H9O3, charge -1; SMILES Cc1cccc2c(C(=O)[O-])cc(O)cc12
- S-adenosyl-L-methionine [S-adenosyl-L-methionine zwitterion]: CHEBI:59789; formula C15H23N6O5S, charge 1; SMILES C[S+](CC[C@H]([NH3+])C(=O)[O-])C[C@H]1O[C@@H](n2cnc3c(N)ncnc32)[C@H](O)[C@@H]1O
Right side:
- 3-methoxy-5-methyl-1-naphthoate: CHEBI:78620; formula C13H11O3, charge -1; SMILES COc1cc(C(=O)[O-])c2cccc(C)c2c1
- S-adenosyl-L-homocysteine [S-adenosyl-L-homocysteine zwitterion]: CHEBI:57856; formula C14H20N6O5S, charge 0; SMILES Nc1ncnc2c1ncn2[C@@H]1O[C@H](CSCC[C@H]([NH3+])C(=O)[O-])[C@@H](O)[C@H]1O
- H(+) [hydron]: CHEBI:15378; formula H, charge 1; SMILES [H+]
Reaction SMILES (left to right): CC1=C2C=C(O)C=C(C(=O)[O-])C2=CC=C1.C[S+](CC[C@H]([NH3+])C(=O)[O-])C[C@H]1O[C@@H](N2C=NC3=C2N=CN=C3N)[C@H](O)[C@@H]1O>>COC1=C/C2=C(C=CC=C2C)/C(C(=O)[O-])=C\1.NC1=NC=NC2=C1N=CN2[C@@H]1O[C@H](CSCC[C@H]([NH3+])C(=O)[O-])[C@@H](O)[C@H]1O.[H+]
Status: approved, chemically balanced.
Cross-references: MetaCyc RXN-15304

Enzymes curated in Swiss-Prot (1 proteins, 1 organisms):
- Streptomyces sahachiroi: aziB2, 3-hydroxy-5-methyl-1-naphthoate 3-O-methyltransferase (B4XY98; experimental; PMID:20485749)

Literature: PMID:20485749
